MNXR176896: RXN-5921.c

Reaction: trimethylamine (MNXM1094294) + NAD(P) (MNXM137) + (3R)-3-hydroxy-4-oxobutanoate (MNXM148316) + H2O (WATER) = NAD(P)H (MNXM162231) + carnitine (MNXM731667) + O2 (MNXM735438)
Not balanced or not checked.
Compounds:
- trimethylamine (MNXM1094294; chebi:58389), C3H10N, charge 1, SMILES C[NH+](C)C
- NAD(P) (MNXM137; metacycM:NAD-P-OR-NOP), C21H25N7O14P2*, charge -1, SMILES [*]O[C@@H]1[C@H](O)[C@@H](COP(=O)([O-])OP(=O)([O-])OC[C@H]2O[C@@H]([N+]3=CC=CC(C(N)=O)=C3)[C@H](O)[C@@H]2O)O[C@H]1N1C=NC2=C(N)N=CN=C21
- (3R)-3-hydroxy-4-oxobutanoate (MNXM148316; chebi:138809), C4H5O4, charge -1, SMILES O=C[C@H](O)CC(=O)[O-]
- H2O (WATER; mnx:WATER), H2O, charge 0, SMILES [H]O[H]
- NAD(P)H (MNXM162231; metacycM:NADH-P-OR-NOP), C21H26N7O14P2*, charge -2, SMILES [*]O[C@@H]1[C@H](O)[C@@H](COP(=O)([O-])OP(=O)([O-])OC[C@H]2O[C@@H](N3C=CCC(C(N)=O)=C3)[C@H](O)[C@@H]2O)O[C@H]1N1C=NC2=C1N=CN=C2N
- carnitine (MNXM731667; chebi:17126), C7H15NO3, charge 0, SMILES C[N+](C)(C)CC(O)CC(=O)[O-]
- O2 (MNXM735438; chebi:15379), O2, charge 0, SMILES O=O

The same reaction in each source database:
- ModelSEED rxn24122 (RXN-5921.c): O2 + H+ + DL-CARNITINE + NADH-P-OR-NOP = H2O + (CH3)3N + D,L-malic semialdehyde + NAD-P-OR-NOP
